Pathway figure: Metabolic pathway for 1,2,4‐butanetriol (BTO) production from xylose
Paper: Metabolic Engineering of Komagataella phaffii and Process Optimization for Biosynthesis of 1,2,4‐Butanetriol From Xylose. Débora Trichez, et al. Biotechnol J. 2025 Jul 25;20(7). PMC12292740, F1

Caption: Metabolic pathway for 1,2,4‐butanetriol (BTO) production from xylose. Metabolite intermediates: xylonate (XA); 2‐keto‐3‐deoxy‐xylonate (KDX). Enzymes: XDH, xylose dehydrogenase; XLA, xylonolactonase; XD, xylonate dehydratase; KDC, 2‐keto acid decarboxylase; ALDR, aldehyde reductase; ALDH, aldehyde dehydrogenase
